Disease: Arthropod-borne viral fever
KEGG disease H00383
Category: Viral infectious disease

Arthropod-borne viral fevers are infectious diseases caused by arboviruses (arthropod-borne viruses) and transmitted by mosquitoes, other insects, mites and ticks. Arboviruses are zoonotic viruses and actually consist of taxonomically different viruses, including flavivirus, alphavirus and bunyavirus.

Pathogens
  Omsk hemorrhagic fever virus (+ssRNA flavivirus)
  Kyasanur forest disease virus (+ssRNA flavivirus)
  Alkhumra hemorrhagic fever virus (+ssRNA flavivirus)
  Apoi virus (+ssRNA flavivirus)
  Sandfly fever Naples virus (-ssRNA phlebovirus)
  SFTS virus HB29 (-ssRNA phlebovirus)
  Crimean-Congo hemorrhagic fever virus (-ssRNA orthonairovirus)
  Colorado tick fever virus (dsRNA coltivirus)
  Oropouche virus (-ssRNA orthobunyavirus)

Subgroups
  Mosquito-borne viral fevers
  Omsk hemorrhagic fever
  Kyasanur Forest disease
  Alkhumra hemorrhagic fever
  Sandfly fever
  Severe fever with thrombocytopenia syndrome
  Crimean-Congo hemorrhagic fever
  Colorado tick fever
  Oropouche fever

Classification
  Human diseases in ICD-11 classification > 01 Certain infectious or parasitic diseases > Certain arthropod-borne viral fevers > 1D4Z  Arthropod-borne viral fever, virus unspecified
  Genome-based classification of infectious diseases > Viral infections > Infections caused by viruses

Cross-references
  ICD-11: 1D4Z
  ICD-10: A93
  MeSH: D010217 D003121
  MedlinePlus: 000675

References
  Gould EA and Solomon T. Pathogenic flaviviruses. Lancet 371:500-9 (2008) doi:10.1016/S0140-6736(08)60238-X
  Weaver SC and Reisen WK. Present and future arboviral threats. Antiviral Res 85:328-45 (2010) doi:10.1016/j.antiviral.2009.10.008
  Grard G et al. Genetic characterization of tick-borne flaviviruses: new insights into evolution, pathogenetic determinants and taxonomy. Virology 361:80-92 (2007) doi:10.1016/j.virol.2006.09.015
